# Hydrogen Sulfide Biosynthesis I

Organism: Pseudomonas aeruginosa PAO1
Source: PAMDB

## Proteins
probable ATP-binding component of ABC transporter (PA2350)

## Metabolites
Adenosine diphosphate; 3-Mercaptopyruvic acid; Phosphate; Oxoglutaric acid; Water; Pyruvic acid; Hydrogen sulfide; Hydrogen Ion; Adenosine triphosphate; L-Cysteine; L-Glutamic acid